Organism: Homo sapiens
Category: Metabolic

## Description
Metabolites of Estramustine phosphate are predicted with biotransformer.

## Proteins
Cytochrome P450 3A4 (CYP3A4, P08684)

## Compounds and other labels in the diagram
Estramustine; Liver; Phosphate

## References
PMID 35536252, PMID 11181494, PMID 3460094, PMID 3267210

Pathway: Estramustine phosphate Predicted Metabolism Pathway (SMP0174529, PW176204)